Relations of Homo sapiens RPL27P2 in Comparative Toxicogenomics Database, through Pathway Commons

RPL27P2 is affected by Resveratrol [PMID 23557933].